etafenone
Mus musculus, Comparative Toxicogenomics Database, MeSH C001162

Etafenone binds to protein:
- Drd1 (PMID 10888308)
